# Transferred to 4.2.3.194
EC 3.1.7.7
Class: Hydrolases > Acting on ester bonds > Diphosphoric-monoester hydrolases

[Comment]
- Transferred entry: (-)-drimenol synthase. Now EC 4.2.3.194, (-)-drimenol synthase

[History]
- EC 3.1.7.7 created 2011, deleted 2017
